DOGT1, UDP-glycosyltransferase 73C5 (Arabidopsis thaliana)

Lipid-related gene in the LIPID MAPS Proteome Database (LMP011425). Gene ID 818252. UniProt Q9ZQ94.

Synonyms: don-glucosyltransferase 1; F13K3.20; F13K3_20; UDP-GLUCOSYL TRANSFERASE 73C5; UGT73C5
Alternate names: UDP-glycosyltransferase 73C5
EC Number: 2.4.1.-
Summary: Encodes a DON-Glucosyltransferase. The UGT73C5 glucosylates both brassinolide and castasterone in the 23-O position. The enzyme is presumably involved in the homeostasis of those steroid hormones hence regulating BR activity. Transgenic plants overexpressing UGT73C5 show a typical BR-deficient phenotype.
Function: Specifically catalyzes 23-O-glucosylation of brassinosteroids, resulting probably in their inactivation. Also, involved in the O-glucosylation of trans-zeatin and dihydrozeatin. Active in vitro on cis-zeatin, dihydrozeatin-9-N-Glc, and olomoucine. Also involved in the detoxification of the Fusarium mycotoxin deoxynivalenol by the transfer of glucose from UDP- glucose to the hydroxyl group at C-3. Possesses low quercetin 7-O- glucosyltransferase and 4'-O-glucosyltransferase activities in vitro. {ECO:0000269 PubMed:12970342, ECO:0000269 PubMed:15342621, ECO:0000269 PubMed:15352060, ECO:0000269 PubMed:16214889}.
Induction: Rapidly induced in response to deoxynivalenol exposure. Weak induction by salicylic acid, jasmonic acid and 1- aminocyclopropylcarbonic acid (ACC) treatments. Not induced by cytokinin treatment. {ECO:0000269 PubMed:12970342, ECO:0000269 PubMed:15342621}.
Similarity: Belongs to the UDP-glycosyltransferase family. {ECO:0000305}.
Subcellular Location: Membrane {ECO:0000305}; Single-pass membrane protein {ECO:0000305}.
Tissue Specificity: Elongating hypocotyls and root-specific. Expressed in the vascular system, in meristematic tissues of the root tip, and in the vasculature of the hypocotyl right after germination. In late stage of flower development, expressed in petals, and in abscission zones. {ECO:0000269 PubMed:12970342, ECO:0000269 PubMed:16214889}.
KEGG pathways: Zeatin biosynthesis
BioCyc pathways: brassinosteroids inactivation; cytokinin-O-glucosides biosynthesis
GO function: cis-zeatin O-beta-D-glucosyltransferase activity (IDA); glucosyltransferase activity (IDA); quercetin 4'-O-glucosyltransferase activity (IDA); quercetin 7-O-glucosyltransferase activity (IDA); trans-zeatin O-beta-D-glucosyltransferase activity (IDA)
GO process: brassinosteroid metabolic process (IDA)
GO component: integral component of membrane (IEA)
Domains: UDP-glucuronosyl/UDP-glucosyltransferase